Organism: Homo sapiens (Human)

Sub-pathway: D-glyceraldehyde 3-phosphate and acetaldehyde from 2-deoxy-alpha-D-ribose 1-phosphate
Step 2 of 2: Deoxyribose-phosphate aldolase, gene DERA, UniProt Q9Y315, EC 4.1.2.4
  2-deoxy-D-ribose 5-phosphate = D-glyceraldehyde 3-phosphate + acetaldehyde [RHEA:12821] PMID:25229427
  Location: Cytoplasm. Cytoplasmic granule. Nucleus
  Function: Catalyzes a reversible aldol reaction between acetaldehyde and D-glyceraldehyde 3-phosphate to generate 2-deoxy-D-ribose 5-phosphate. Participates in stress granule (SG) assembly. May allow ATP production from extracellular deoxyinosine in conditions of energy deprivation.

Pathway: 2-deoxy-D-ribose 1-phosphate degradation (carbohydrate degradation) in Homo sapiens (Human).
